Lignans from Bursera fagaroides: Chemistry, Pharmacological Effects and Molecular Mechanism. A Current Review
Lignans from Bursera fagaroides: Chemistry, Pharmacological Effects and Molecular Mechanism. A Current Review. Mayra Antúnez-Mojica, et al. Life (Basel). 2021 Jul;11(7):685. PMC8305812, F3

Biosynthetic pathway of lignans via shikimic acid. From the union of two monomers of coniferyl alcohol further reductions and oxidations and other modifications the different structural lignans types are created.
